Pathway figure: Acetylcholine Promotes Ca2+and NO-Oscillations in Adipocytes Implicating Ca2+→NO→cGMP→cADP-ribose→Ca2+ Positive Feedback Loop - Modulatory Effects of Norepinephrine and Atrial Natriuretic Peptide
Paper: Acetylcholine Promotes Ca2+and NO-Oscillations in Adipocytes Implicating Ca2+→NO→cGMP→cADP-ribose→Ca2+ Positive Feedback Loop - Modulatory Effects of Norepinephrine and Atrial Natriuretic Peptide. Egor A. Turovsky, et al. PLoS One. 2013;8(5):e63483. PMC3656004, F11
Text mining of the figure suggests these Homo sapiens genes: PTEN, CD38, TRPC6, TRPC3

Caption: Various types of activation are shown by dashed arrows or dashed lines with the icon (⌢). Various types of inhibition are shown by dashed stroke with the icon (T). Formed PFLs are shown in blue and NFLs in red. Numbered PFLs operating in the pathway (B) correspond to those on Fig. 10. PFLs operating in the pathway are indicated by symbols X and Y in the circles. The description of the schematic is given in the text.
